MNXR142497: Dimethyladenosine transferase

Reaction: S-adenosyl-L-homocysteine + 2-nonaprenyl-6-methoxyphenol = S-adenosyl-L-methionine + 3-(all-trans-nonaprenyl)benzene-1,2-diol
Not balanced or not checked.
Compounds:
- S-adenosyl-L-homocysteine (MNXM1102167; chebi:57856), C14H20N6O5S, charge 0, SMILES NC1=NC=NC2=C1N=CN2[C@@H]1O[C@H](CSCC[C@H]([NH3+])C(=O)[O-])[C@@H](O)[C@H]1O
- 2-nonaprenyl-6-methoxyphenol (MNXM9873; seedM:cpd16767)
- S-adenosyl-L-methionine (MNXM1363767; chebi:59789), C15H23N6O5S, charge 1, SMILES C[S+](CC[C@H]([NH3+])C(=O)[O-])C[C@H]1O[C@@H](N2C=NC3=C2N=CN=C3N)[C@H](O)[C@@H]1O
- 3-(all-trans-nonaprenyl)benzene-1,2-diol (MNXM9977; chebi:84517), C51H78O2, charge 0, SMILES CC(C)=CCC/C(C)=C/CC/C(C)=C/CC/C(C)=C/CC/C(C)=C/CC/C(C)=C/CC/C(C)=C/CC/C(C)=C/CC/C(C)=C/CC1=CC=CC(O)=C1O

The same reaction in each source database:
- ModelSEED rxn12892 (Dimethyladenosine transferase; DIM1): S-Adenosyl-L-methionine + 2-nonaprenyl-6-hydroxyphenol = S-Adenosyl-homocysteine + 2-nonaprenyl-6-methoxyphenol
